UCN
Organism: Homo sapiens
Identifier: P55089
Protein name: Urocortin

Regulation collected from pathway and interaction resources:
Signalling regulators without a cited paper, each activates UCN: NPY [Wang]
AR (Androgen receptor) represses transcription of UCN [SIGNOR, TRRUST, DoRothEA confidence D; PMID 23801677]

Intercellular roles and location: ecm, extracellular, intracellular, ligand, secreted